(E)-2-epi-beta-caryophyllene synthase
Rhea reaction RHEA:34703

Enzyme classification: EC 4.2.3.137, (E)-2-epi-beta-caryophyllene synthase
Equation: (2E,6E)-farnesyl diphosphate = (E)-2-epi-beta-caryophyllene + diphosphate
Left side:
- (2E,6E)-farnesyl diphosphate [2-trans,6-trans-farnesyl diphosphate(3−)]: CHEBI:175763; formula C15H25O7P2, charge -3; SMILES CC(C)=CCC/C(C)=C/CC/C(C)=C/COP(=O)([O-])OP(=O)([O-])[O-]
Right side:
- (E)-2-epi-beta-caryophyllene [(E)-2-epi-β-caryophyllene]: CHEBI:68667; formula C15H24, charge 0; SMILES C=C1CC/C=C(\C)CC[C@@H]2[C@H]1CC2(C)C
- diphosphate [diphosphate(3−)]: CHEBI:33019; formula HO7P2, charge -3; SMILES O=P([O-])([O-])OP(=O)([O-])O
Reaction SMILES (left to right): CC(C)=CCC/C(C)=C/CC/C(C)=C/COP(=O)([O-])OP(=O)([O-])[O-]>>[H][C@@]12CC(C)(C)[C@]1([H])CC/C(C)=C/CCC2=C.O=P([O-])([O-])OP(=O)([O-])O
Status: approved, chemically balanced.
Cross-references: MetaCyc RXN-13763; KEGG R10273

Enzymes curated in Swiss-Prot (2 proteins, 2 organisms):
- Selaginella moellendorffii (Gemmiferous spikemoss) (Kungiselaginella moellendorffii): SELMODRAFT_414574, (E)-2-epi-beta-caryophyllene synthase (J9QS25; experimental; PMID:22908266)
- Trichoderma atroviride (Hypocrea atroviridis): tatc6, Terpene cyclase 6 (A0A5S9I252; physiological direction left-to-right; experimental; PMID:31418991)

Literature: PMID:31418991, PMID:22908266, PMID:30254228
